Schematic for the plausible mechanisms by which PI3K pathway inhibition mediated the anti-leukemic activity of FD268 AML cells
A pyridinesulfonamide derivative FD268 suppresses cell proliferation and induces apoptosis via inhibiting PI3K pathway in acute myeloid leukemia. Yi Chen, et al. PLoS One. 2022;17(11):e0277893. PMC9681083, F9

Via inhibition of the PI3K/Akt/mTOR signaling pathway, compound FD268 diminished the survival and proliferative capacity of the AML cells. The suppression of PI3K induced apoptotic cell death through upregulation of proapoptotic protein Bad and downregulation of antiapoptotic Mcl-1, and induced mitochondrial dependent cell apoptosis by activation of the caspase-3.

Possible Homo sapiens genes, matched automatically to the figure's text: MTOR, BAD, BAX
